Regulon: INO2 regulon
Organism: Saccharomyces cerevisiae S288c
Source: YEASTRACT+ (part 3 of 3)
Targets: 5070 genes: 1185 with DNA binding evidence, 4855 with expression evidence, 970 with both
Sign: positive means that the factor raises the gene's expression
Systematic name: YDR123C
Product: Ino2p

MTF1, RPS10B, FUS2, TAF9, RNT1, YHM2, RPL20A, ZRC1, COA6, COX7, PET111, TIF11, YMR262W, RSN1, URA10, SCS7, ZDS1, BUL1, DSK2, CAT8, GPI12, MRPL33, DSS1, HSH155, TDA1,
GOT1, HER2, LCB1, LIP1, ADE4, SCW10, GLC8, TGL3, ADH6, YMR320W, YMR321C, SNO4, ERR3, PAU19, COS1, DDI2, SNO2, SNZ2, PFA3, KRE1, ABH1, BXI1, RPL18B, TRF5, CLA4,
MRX6, RIM21, MSB3, MRPL10, WSC2, HCH1, PRM1, BOR1, GOR1, ALP1, BSC4, LYP1, ORC5, ATX1, MRPL17, NRD1, RPA49, SUI1, ATG2, ZWF1, NAR1, LAP3, KEX2, RRG9, MER1,
SSB2, PSY2, NNR1, YNL194C, YNL193W, YNL190W, UBP10, MRPL19, YNL184C, RHO5, RPS3, MRPL22, TDA7, PSD1, FMP41, RPL42A, IGO1, YNL146W, MFA2, YNL143C, MEP2, SRV2, TOM22, NAF1, NMA111,
MRP35, MLS1, DMA2, RPC19, DBP2, YNL108C, INP52, LEU4, AVT4, PHO23, YNL095C, APP1, SWS2, NIS1, IMP4, MLF3, MSK1, RNH201, TOM7, RPL16B, NOP2, YNL058C, OCA2, POR1, COX5A,
YNL046W, LAP2, BOP3, IDH1, NCE103, SAM50, HDA1, PBI2, YNL011C, MRP7, RLP7, CIT1, LRO1, PHO91, YNR014W, SMM1, TIM23, RCF2, MRPL50, PPG1, HUB1, EGO4, COQ2, MVD1, AGA1,
TRM112, FPK1, LYS9, NOG2, ESF2, HOL1, BIO5, BIO4, BIO3, YNR065C, YNR066C, YNR071C, HXT17, MAN2, AIF1, COS10, PAU6, AAD15, YOL163W, YOL162W, HPF1, FRE7, NOP8, RIB4, ARG8,
CDC33, RTC1, BSC6, HRT1, YOL131W, RPL25, MDH2, TRM13, SMF1, RPS19A, MCH4, YOL118C, PTH4, SKM1, MDY2, ZEO1, INO4, YOL107W, WSC3, NDJ1, PKH2, SPO21, YOL085C, IRA2, REX4,
ATP19, BRX1, MAM3, ARG1, LDS2, PSK2, RPS15, RPP2A, YOL036W, GAS5, YOL029C, IFM1, PLB3, RPB11, SIN3, IZH2, PHO80, YSP3, YOR008C-A, TIR4, AUS1, YOR012W, RTS1, YOR015W, YOR019W,
HSP10, CIN5, YOR029W, DFG16, EXO1, WHI2, IRC23, TOM6, TMC1, ASE1, CYT1, MSA1, ATX2, DIA2, TGL5, OST3, VPS21, ECM3, RKI1, RPS7A, YOR097C, OST2, PIN2, YOR105W, RGS2,
INP53, RIO1, GCY1, IAH1, RGA1, ORT1, YOR131C, VPS17, IDH2, SIA1, SFL1, LSC1, MDM32, MRPL23, ATG40, DDP1, RPS28A, GAC1, DCI1, RPS30B, GSP2, TUF1, MSB1, MRM1, HIS3,
DED1, PTP2, RPB10, STE4, AIM41, STE13, RCN2, ODC2, ISU2, MKK1, MGE1, RPL33B, MET7, ESA1, DGA1, SRL1, TMA16, SEC63, OSW1, HRK1, YOR268C, FSF1, RDL2, YOR289W, YPK9,
YOR292C, RPS10A, YOR296W, TIM18, MBF1, BUD7, YOR302W, CPA1, RRG7, MCH5, NOP58, DGK1, RPL20B, SFG1, COT1, HSH49, SCD5, TEA1, YOR338W, RPA43, YOR342C, YOR343C, MEK1, SNX3, VTS1,
YOR365C, SCP1, RPS12, NUD1, GDH1, YOR376W, ATF1, RDR1, FIT2, YOR389W, ERR1, PAU21, PAU22, ERR2, FEX2, SAM3, ATP15, MDL2, ACM1, DIM1, FUM1, THI21, CLN2, YAH1, YPL247C,
RBD2, YPL245W, CIN2, SUI3, USV1, CET1, RPL1A, PCL8, BMS1, LEA1, PUS1, NIP7, TYW1, HRR25, AFT2, YIG1, NAB3, POS5, MF(ALPHA)1, RTC6, RTT10, CTI6, TRE1, SPT14, COX10,
SVS1, PRM4, RRD2, PPT2, RPL33A, FRK1, MKK2, COX11, GDE1, MSD1, MGR2, MSY1, NOG1, RLM1, YPL088W, SEC16, BRO1, RPS9A, ATP4, UBP16, YPL071C, YPL068C, HTC1, RGL1, PDR12,
OAZ1, MNN9, DIG1, CAM1, ELC1, TRM44, RMI1, RAD1, CTF19, IRC15, SWI1, HST2, CIP1, MRPS16, ULA1, HAL1, YPR015C, ATP20, AGC1, EAF3, YPR027C, HTS1, PUF2, RPL43A, THP3,
MCM16, MSF1, MAK3, ARO7, JID1, FCY1, YPR064W, ROX1, MED1, LTP1, OPY2, YPR078C, MRL1, DIB1, SUA7, NVJ2, MRPL51, SNT309, RPL11A, ISR1, PIS1, ALE2, RGC1, CLB2, AXL1,
CTR1, MEP3, TAZ1, NCE102, TPO3, KRE6, GPH1, RHO1, MRP2, MET16, YPR172W, GDB1, PZF1, RPC82, QCR2, HPA2, OPT2, YPR195C, ARR2, SNR80, SNR82, SNR83, SNR84, SNR86, GDH3,
BDH1, BOL1, GCV3, CDC24, CLN3, CYC3, RBG1, GIP4, FRT2, FUN26, LDS1, SYN8, CYS3, BUD14, CDC15, PAU7, PRM9, YAT1, FLO1, YAR064W, PAU9, SRO77, SFT2, ATP1, MRX3,
ROX3, RPL32, SCS22, MRP21, RPL23A, HOI1, BOI1, YBL081W, ATG8, SSA3, RPS8A, KTI11, YBL071C, AST1, SEF1, PRX1, SKT5, YEL1, CMC2, IAI11, TOD6, PIN4, MOH1, RRT1, COR1,
ECM13, ERD2, URA7, YBL036C, PET9, YBL029W, HAP3, PEP1, FUS3, ACH1, SCT1, ECM15, COQ1, DSF2, YBR013C, GAL7, GAL1, CHS3, YBR032W, EDS1, HMT1, ATP3, FIG1, FAT1, CST26,
TCM62, RPS11B, RFS1, MUM2, ECM2, NRG2, TIP1, UBC4, TEC1, YBR085C-A, POL30, TOK1, SIP4, ARG3, EXO70, ALY2, PRY1, ICS3, NET1, UTP18, MRPL8, ZAP1, LOG1, MTR4, AIM22,
YJL043W, MHP1, LOH1, IRC18, TAD2, ECM19, YAR009C, COQ21, YCL019W, TYC1, YCR024C-B, EGO2, YCR095W-A, YDR034C-D, YBL005W-B, RDN25-2, YDR098C-B, YDR098C-A, YDR210C-C, CSH1, YDR246W-A, YDR261C-C, YDR316W-B, YDR316W-A, YDR365W-B,
YDR365W-A, YER160C, IMP21, YER053C-A, YER078W-A, YER138C, YER137C-A, YER159C-A, YFL002W-A, YGR161C-D, SNR17A, YGR027W-B, YGR038C-A, YGR038C-B, SNR190, YAR010C, TLC1, YGR027W-A, YGR109W-B, YGR109W-A, YGR161C-C, RUF5-2, YGR240C-A, YHL015W-A, SNR11,
YHR050W-A, RDN58-2, YHR212W-A, YIL082W-A, CMI7, YIR018C-A, YJR027W, YJR028W, DPI8, MCO6, YJR026W, YLR157C-B, YLR157C-C, YKL068W-A, YLR156C-A, RDN37-2, YLR035C-A, YLR154C-G, YLR157C-A, RRT15, YLR227W-B, YLR227W-A, YLR256W-A, YLR264C-A, DPA10,
YLR342W-A, YLR361C-A, YML045W, YML100W-A, YML039W, YML040W, YMR045C, MIN3, CMC4, SNR10, YNL284C-A, YNL284C-B, AMK1, DGR1, YNL054W-A, YNL042W-B, YOL103W-B, YNR075C-A, YOL164W-A, YOL155W-A, YOL103W-A, YOR032W-A, YOR142W-B, SNR13, YOR192C-A,
YOR343W-B, YOR343W-A, YRF1-8, YPL257W-A, YPL257W-B, YPR158C-D, COA2, SPO24, YPR137C-B, YPR137C-A, YPR158C-C, YPR158W-A, YAR035C-A, YBL005W-A, SNR128, YJL077W-B, SNR30, SNR31, SNR33, SNR34, SNR35, SNR36, SNR37, SNR4, SNR42,
SNR44, SNR46, SNR47, SNR55, SNR56, SNR57, SNR61, SNR63, SNR66, SNR68, SNR72, SUF7, YBR012W-B, YCL020W, YDR210C-D, YDR210W-B, YDR261C-D, YDR261W-A, YDR261W-B, YFL002W-B, YGR161W-A, YGR161W-B, YGR174W-A, YHR213W-B, YHR214C-B,
YHR214C-D, YHR214C-E, YJR029W, YLR159C-A, YLR410W-B, YML045W-A, YMR046C, YMR050C, YMR051C, YNL054W-B, YOR192C-B, YPR158W-B, YNCH0006C, YNCP0022W, TGA1, YNCB0016W, YNCL0040W, YNCN0008C, YNCD0020W, YNCG0039W, YNCE0021C, YNCI0005W, YNCK0004W, YNCL0032C, YNCP0019W,
YNCN0009W, YNCN0011W, YNCL0007W, YNCB0015W, YNCG0032W, YNCD0019C, YNCH0003C, YNCG0042C, YNCP0001C, SCR1, SRG1, YBL100W-A, YBL100W-B, YBL100W-C, YDR524W-C, YLR157W-E, SNR85, ICR1, PWR1, MEO1, MIN7, YEL009C-A, DPC13, YGL194C-A, YJL077W-A,
DPC7, YLR146W-A, RUF5-1, RDN5-3, RDN5-5, RDN25-1, YHR054C-B, YKL104W-A, YHR052C-B, YMR008C-A, YJR107C-A

RNA-seq analysis - WT vs TF Deletion (indirect evidence; PMID 38412934). Strain BL03-D-4. Condition: Single colonies were pre-cultured in 5 mL YPD at 30 °C and 200 rpm for 12 h, and subsequently used to inoculate 50 mL YPD in a 250 mL shake flasks. Transcription factor gene deletion. Genes positively regulated (687):
NHP6B, TIM12, PHO5, PBY1, VID24, SND3, YBR138C, AMN1, IFA38, TOS1, PEX32, ECM31, YPC1, MBA1, GDT1, RIM2, AME1, PBP2, DAD3, ALG7, MRPS5, DUT1, YPT10, DPB3, CTP1,
CHA1, ATG22, FUS1, LDB16, MRPL32, YCP4, ADY2, SLM5, RIM1, ELO2, RRP43, PHO87, YCR043C, PER1, ERS1, CSM1, HXT15, YDL242W, HO, SHS1, YDL211C, GGC1, ARF1, FAP7, RPL35B,
YDL129W, VCX1, PCL2, TMA17, DUN1, RAM1, RXT3, PSA1, MCH1, KNH1, NPC2, ERP3, MCD1, YRB1, PSF1, DAD1, MRH1, TPI1, DBF4, SNF11, PPH3, TVP15, PDS1, VBA4, TRM1,
INO2, SWI5, HSP42, HMO1, UPS3, HTB1, HTA1, MRPL7, SEC26, MNN10, CTA1, CCC2, MTH1, RRP45, PHM6, MGP12, SUR2, PRO1, CPR5, YCG1, HXT7, HXT6, HXT3, SVF1, MRP1,
TRR1, ARH1, NKP1, ATO3, MUS81, HPT1, URH1, RPB7, MRP20, DOT1, YDR444W, ADA2, YHP1, ITR1, GIN4, GNP1, EMI2, CAB1, YEL073C, DSF1, SIT1, CIN8, RML2, GLY1, CYC7,
ANP1, CHO1, SMB1, FIR1, SAH1, ISD11, GPP2, RRT13, RGI1, RNR1, VTC1, SER3, MET6, AIM11, RAD51, SSA4, GLE2, SWI4, SHO1, DSE1, LCP5, YER134C, FTR1, ADK2, RAD3,
YFL067W, THI5, AQY3, ZNF1, SWP82, EMP47, SEC53, MOB2, RPL22B, EPL1, YFH7, GSY1, ECO1, SMC2, ERJ5, HXK1, MTC3, SKI8, POX1, EMP24, DSD1, SUA5, YGL138C, MON1, RMD9,
YGK1, SRM1, HNM1, AFT1, MNP1, DUO1, YGL039W, MIG1, SCW11, ERG4, MSB2, DPC29, POP6, YGR035C, CAX4, ACB1, PEF1, SPT4, SMD1, PRP38, TWF1, SLX9, MRP13, NNF2, DBF2,
CLB1, CBF2, THI4, GPC1, RSR1, CHO2, ERG1, OKP1, CRH1, TDA10, AMA1, PHO81, YHB1, YAP1802, CPD1, TNA1, MES1, YGR266W, YOR1, BGL2, MAL11, GUT1, AIM17, OPI1, LAG1,
LEU5, NEM1, TIM10, DIA4, ARG4, DOG2, DOG1, CIC1, CUP1-1, CUP1-2, DYS1, HXT4, YHS7, IGO2, SPL2, DSE2, DCD1, SKG6, SPO12, KEL1, SPC97, CTR2, STB5, UTP9, AIM18,
PHO12, IMD2, CSS1, SUC2, POT1, AIM20, AXL2, FKH1, RPI1, RHO3, COX5B, HPM1, SHQ1, SEC28, SER33, MAM33, SEC6, RGI2, RPB3, EST3, PRI1, STS1, MRS1, DAL7, MGA2,
YIR042C, REE1, YJL213W, ELO1, SWE1, MNN5, RBH1, RFA3, JJJ2, CIS3, FAR1, INO1, GLG2, MRS3, GZF3, PHS1, MRPL49, VTC4, RPC17, MHO1, CAL4, RBH2, GEA1, POL32, CYC1,
RPA12, HAM1, OPI3, MOG1, CDC11, STE18, RSM26, SOD1, JHD2, XPT1, PMT4, SRY1, MST1, FAT3, FAS1, MCD4, KDX1, RPS27A, TGL1, SRP21, VPH2, RAD27, SLD2, GFA1, CWP2,
MIF2, YKL069W, MSN4, ASK1, SFK1, CSE4, SPC42, LAC1, OSH6, FOX2, PRY2, SAP190, SPC34, SHB17, RPS21A, CCP1, YKR075C, MSA2, MRPL20, SRL3, UBI4, PRP19, POM33, LMO1, ORC3,
RTT109, THI73, SSL1, PAM18, TEN1, IZH3, STU2, MLO50, EMA19, ERG3, MEF1, BOS1, MIM2, CDC45, REX3, YLR108C, CCW12, ZRT2, CKI1, PCD1, SWI6, TOS4, TUB4, IFH1, UCC1,
YLR225C, PUT7, ECI1, CTS1, EXG1, MRPL15, SPH1, EST2, LUG1, ELO3, NAM2, SEI1, DIF1, SIR3, ECM7, RSC9, PHO84, NDI1, ZDS2, TUB1, DUS1, TEM1, PIF1, OGG1, SML1,
CYB2, AIM32, TSA1, YOX1, OST6, PPZ1, ERV25, ERG6, AIM34, PLB2, HXT2, SEC59, ERG5, SPO20, HOF1, ARP9, MSN2, CSM3, BUB2, SAM37, MED11, NCW1, JLP2, FDO1, LDO45,
ALD3, SIP18, YMR181C, RGM1, SSO2, ADD37, RPL36A, CIK1, CLN1, YMR209C, DML1, GAS3, FMP42, RNT1, ZRC1, COA6, PPA2, RRN9, URA10, RCE1, TDA1, DYN3, SCW10, GAS1, THI12,
EGT2, PFA3, ZIM17, YPT11, PCL1, WSC2, TOF1, FOL1, LAP3, BNI4, PDR16, CNM67, ALG9, VID27, SPS19, KAR1, TDA7, BNI5, CUZ1, YCK2, GIM3, RPC19, CYB5, RAS2, PMS1,
IMP4, SUN4, ARP5, YIP3, NCE103, HHT2, HHF2, PBI2, PYP1, IDP3, DOM34, ACC1, RCF2, SEC12, MRX15, MVD1, YNR061C, DSE4, BSC5, HPF1, RRP40, PFK27, TRM11, SMF1, SKM1,
MSB4, RFC4, YPQ1, BRX1, MDM20, THI20, MSE1, SIL1, TOS7, HTZ1, CSI2, ALG6, UTP23, HST3, EXO1, HIR2, STD1, RSB1, SGO1, TCB1, YVC1, KTR1, LSC1, ELG1, PNO1,
PNS1, SEY1, DCI1, TUF1, PEX27, MRM1, GEP3, SPR2, KIN4, SRL1, DSE3, RFM1, UAF30, SLY41, SPS4, YOR314W, FAA1, GNT1, FRT1, SNC2, SOG2, MSC6, ALD4, FDH1, YPL278C,
YPL277C, ACM1, DIP5, CLN2, BBP1, VIK1, HUT1, SRP68, CIN2, FAS2, YPL229W, ALG5, SAR1, CBP3, SRP72, IPL1, RKM1, YIG1, CSM4, MF(ALPHA)1, MRN1, SVS1, RAD53, UME1, ISU1,
TBF1, HHO1, SPC29, HOS3, YPL113C, GDE1, EEB1, SSU1, RPS9A, YTA6, UBP16, HTC1, RGL1, MNN9, ISM1, SVL3, RMI1, VTC3, LSP1, AIM45, MRX21, TIF6, DSS4, YPR027C, NTO1,
NHP6A, YPR053C, ARO7, FCY1, HOS1, YTH1, PIS1, CLB5, CTR1, YLH47, CTF4, RRP9, SUE1, NCA2, GPH1, MRP2, GDB1, SNR82, BOL3, MTW1, PRP45, LTE1, LDS1, ERP2, RFA1,
SEN34, PHO11, AVT5, HOI1, PET112, KIP1, SKT5, ECM13, ERD2, STU1, RIB1, YBL029W, YBL028C, RRN10, HAP3, POP8, LAA2, HTA2, HTB2, COQ1, UGA2, HHF1, HHT1, SCO2, YPK3,
CDS1, RKM3, CHS2, REB1, TSC3, ORC2, NRG2, TIP1, TAT1, ALG14, RDH54, SLM4, ECM33, TEC1, YBR085C-A, RFC5, POL30, TOK1, SRS2, TRL1, EXO70, SMC3, JEM1, PSF2, UBX6,
COQ21, EGO2, YDR524C-B, RUF5-2, DGR1, AAP1, YBR012W-B, YDR524W-C, DPC7, RUF5-1, YHR054C-B, YHR052C-B

RNA-seq analysis - TF Over-expression vs WT (indirect evidence; PMID 38412934). Strain BL03-D-4. Condition: Single colonies were pre-cultured in 5 mL YPD at 30 °C and 200 rpm for 12 h, and subsequently used to inoculate 50 mL YPD in a 250 mL shake flasks. Transcription factor overexpression. Genes negatively regulated (2035):
NHP6B, PHO3, PBY1, VPS15, MMS4, FES1, SIF2, ALG1, TKL2, TEF2, MUD1, GRS1, TFC1, PTC4, TPS1, VMA2, ATG14, OPY1, CKS1, ARA1, TBS1, ICS2, IFA38, TOS1, ARL1,
UBS1, TYR1, POP7, PEX32, NPL4, UMP1, MED8, PGI1, TAF5, YBR209W, AME1, SDS24, HPC2, YBP1, YBR220C, PCS60, MCX1, SLX1, ROT2, OM14, ARC40, ABD1, YBR242W, ISW1, MTC4,
RCF3, POP4, RGD1, TAE1, TSC10, BIT2, UBX7, CHK1, RIF1, PPS1, DPB3, PAF1, DUG2, APE3, SNF5, BSD2, VBA2, PCA1, PHO89, CHA1, VAC17, MRC1, KRR1, APA1, YCL042W,
GLK1, STE50, BIK1, AGP1, DCC1, GBP2, SGF29, YCR001W, YCP4, CIT2, YCR006C, ADY2, ADP1, PGK1, POL4, CTO1, PET18, RIM1, SYP1, RPS14A, RRP43, PHO87, RSC6, ERS1, PAT1,
SRB8, TUP1, PHO13, MFG1, BRE4, SHS1, HBT1, YDL218W, RRI1, GDH2, GLE1, RTN2, MGT1, ASF2, SEC31, UFD2, PCL9, DLD2, PAR32, SFA1, FAP7, CDC9, ENT1, DHH1, CMR1,
CLB3, SAS10, NOP14, YDL144C, CCT4, PPH21, CDC53, CDC48, HNT1, YDL124W, NUP84, IWR1, TRM3, TMA17, KIN28, PHO2, NSE4, QRI7, POL3, DUN1, BUG1, SNU23, RPN6, UBX3, ASM4,
LUC7, YDL086W, NDE2, SUB2, THI3, MDH3, VAM6, BRE1, BDF2, PEX19, USO1, MBP1, PSA1, LHP1, KNH1, STP4, SIT4, NPC2, PRP11, NAT1, SLM3, DBP10, ARP2, MRX9, GPD1,
GPM2, OSH2, TSC13, APC11, RPT2, MED2, MCD1, NHP10, RMD1, RAD57, MAF1, SOK1, SNQ2, RPL4B, PSF1, RAD61, SES1, NSI1, PST2, EHD3, ENA5, ENA2, ENA1, YDR042C, BAP3,
HEM12, VMS1, TPI1, DET1, DBF4, EMC10, TGL2, UBC5, YDR061W, RRG1, RTR2, DOS2, DOA4, FMP16, IPT1, TPS2, SED1, VPS41, STN1, TVP23, UBC13, MSH6, SPO71, YDR109C, FOB1,
ALT2, PDS1, TMA64, APC4, TRM1, DPB4, FIN1, YDR131C, RGP1, DOP1, TAF12, SWI5, CTH1, GIR2, CPR1, SAC3, ACL4, NBP2, SEC1, SEC5, CDC37, STB3, SEC7, HMO1, NGG1,
SAS4, PLP1, CCT6, SLY1, RVB1, REF2, VPS64, SPC19, EBS1, UME6, TCP1, UPC2, SPR28, GTB1, CRF1, HTB1, ADK1, SIR4, PCF11, IVY1, PRP42, FMN1, SEC26, YDR239C, PEX5,
MNN10, VHS1, YDR248C, CTA1, HSP78, DIN7, CIA1, DON1, RNH202, PHM6, MRX10, GCN2, DPP1, RTT103, HRQ1, SRP101, HDA2, SUR2, PRO1, RSC3, PFU1, SUM1, TFB1, SSF2, MCM21,
SWA2, PEP7, SKP1, PEX3, IRC3, RQC1, SWR1, MSN5, MRX8, YDR338C, FCF1, YDR341C, HXT3, PAL1, YPQ2, SPC110, GGA1, TFC6, ESC2, CDC40, KEI1, YPR1, XRS2, DXO1, VPS74,
ARH1, LSM6, ARO10, YRA1, NKP1, ATO3, EFT2, MUS81, SAC7, UBA2, SPT3, SHE9, RPT3, UTP5, SYF1, ARO80, CAD1, RPN9, BNA7, TIF35, GPI17, PPM1, LRS4, DOT1, PPN1,
HEH2, TFB3, SPP41, PKH3, SDC1, UGO1, TRS31, PRP3, SNF1, SNM1, DIG2, CWC21, VPS52, VPS72, RIB3, SEC20, LCD1, GNP1, EMI2, FPR2, CAB1, YEL067C, SIT1, CIN8, POL5,
TCA17, GLY1, GTA1, YEF1, RAD23, HYP2, MTC7, ECM10, YEL028W, YEL023C, GEA2, PXP1, MMS21, EAF5, NPP2, EDC3, YEA6, VAB2, YEA4, GIM4, PMI40, FMP52, TMA20, YER010C, PRP22,
HEM14, BUD25, FAA2, SPC25, GPA2, RPN3, SRB4, PRO3, GCD11, GAL83, SMB1, CHZ1, FIR1, EDC2, ARB1, KRE29, HVG1, YER039C-A, YEN1, MXR1, ERG28, SAP1, JHD1, PCL6, FCY21,
FCY22, GPP2, THO1, VHR2, MRX1, AIM11, PUP3, RAD51, SHC1, PRS2, UBC6, AST2, SSA4, RTT105, NUP157, MAM1, GLE2, LSM4, SPR6, SCS2, YER121W, GLO3, YCK3, DSE1, RSP5,
GDI1, YER137C, RTR1, EMP65, DDI1, UBP5, SCC4, PEA2, PET122, COG3, SPT2, RAD4, CHD1, CCA1, RPH1, ADK2, RAD3, RAD24, GRX4, ECM32, BMH1, DMC1, FAU1, TOG1, PUG1,
FMP32, SEC53, OTU1, YPT1, TUB2, MIL1, CAK1, FRS2, MDJ1, HSP12, IES1, YFL012W, CDC4, SMC1, BLM10, SPB4, LOC1, NIC96, RPN11, FAR7, GCN20, UBP6, IOC3, CMK1, GSY1,
AIP5, FAB1, CSS2, LSB3, CDC14, SMC2, RPL2A, CDC26, RSC8, IRC5, OSW7, ERJ5, IRC6, DUG1, CNN1, BNA6, RMD8, HXK1, ADH4, FZF1, HXK2, RTG2, RMR1, RAI1, GUS1,
RTF1, TAD1, KAP114, DOC1, HAP2, TAN1, EMC4, VID30, SKI8, VAM7, NCS6, YPT32, SPT16, CHC1, POX1, DSD1, IME4, CDC55, YGL185C, BUD13, XRN1, NUP49, PMR1, CUP2, YRB30,
YIP5, AMS1, CDC43, PEX14, NUT1, YGL149W, TIP20, ROG1, FLC3, SEC27, RPL1B, ITC1, SNT2, CWC23, SOH1, SCS3, MON1, NAB2, PRP43, COQ8, SLD3, TAF6, YGL108C, YGK1, SEH1,
LSG1, TOS8, VPS45, PAN2, SPC105, MMS2, MAD1, LCL3, GUP1, MPC1, KXD1, RPL7A, MPS2, HSF1, SGF73, ALG2, SDS23, DST1, HEM2, OCH1, PNC1, HOP2, SCW11, CWH41, PGD1,
ALK1, CKB1, JAC1, ATE1, PMC1, COG7, CDH1, EFM5, CUL3, PEX31, TFG2, PRP18, STF2, SEC9, NMA2, MCY1, YGR017W, YGR018C, UGA1, ERV1, IMO32, YGR035C, CAX4, ACB1, NQM1,
TAM41, TFC4, SCM4, FMP48, MCO32, MUP1, PEF1, ERG25, COX18, UPF3, SMD1, PRP38, GCD2, PIL1, PDC6, CTT1, NNF2, VAS1, ESP1, TEL2, MDR1, CLB1, YGR111W, SHY1, DAM1,
SPT6, NUP57, COG2, YGR122W, ASN2, SYF2, YGR130C, PHB1, CAF130, CBF2, BTN2, THI4, NAT2, CCM1, CYS4, MTR3, RTS3, PEX35, MSM1, RBG2, ERG1, PBP1, OKP1, RNR4, UBR1,
TFG1, TDH3, FYV8, YPP1, ELP2, YGR201C, PCT1, TDA10, YGR210C, ZPR1, TOS2, SMI1, BNS1, PHB2, PHO81, YHB1, SPG1, MPC3, LSC2, SDA1, BRF1, GCN5, PUP2, ENO1, GND2,
TNA1, APL6, BUD32, SAY1, YGR266W, HUA1, YTA7, SLH1, RNH70, CWC22, YOR1, ERV29, EFM1, SBP1, GUT1, GOS1, NPR3, AIM17, OPI1, OTU2, YAP3, STE20, SHU1, LAG1, OSH7,
TCD1, NEM1, ERG11, SOD2, VPS29, RPN1, RRM3, ERC1, YHR033W, PUT2, MSC7, BCD1, DOG1, YHR054C, RSC30, CPR2, MED6, RPP1, SSZ1, TRM5, ERG7, OSH3, QNS1, PTC7, NMD2,
LAM4, LRP1, NAM8, RTC3, RPF1, HXT4, HXT5, YPT35, TRR2, GGA2, UBA4, YHR112C, APE4, BZZ1, DMA1, COX23, TOM71, ORC6, SET1, CIA2, ANS1, YHS7, ARP1, IGO2, ARO9,
SPS100, YHR139C-A, YHR140W, DSE2, PEX28, SPO16, RTT107, KEL1, TDA11, PEX18, SOL3, NMD3, SPC97, ENO2, CTR2, YHR180W, RGD3, GND1, SSP1, IKI1, ERG9, CTF8, LNP1, EGD2, RIX1,
RPS4B, SKN7, SET5, FLO5, PHO12, IMA3, SOA1, SUC2, POT1, AIM20, MCM10, MLP2, NDC80, CCT2, REV7, TAO3, MET18, STH1, AYR1, POG1, NUP159, HOS4, PFK26, SLM1, XBP1,
SGA1, RSM25, YIL092W, YIL089W, KTR7, SDS3, CAB2, THS1, SEC28, RPN2, SPO22, PCI8, SEC6, RNR3, SNP1, YIL060W, YIL059C, RGI2, VHR1, GPP1, MMF1, PIG2, AGE2, CBR1, SSM4,
EMA17, EMC5, IRR1, RPB3, FAF1, SNL1, YIL014C-A, NAS2, CFD1, INP51, YIL001W, MPH1, PRI1, DSN1, FLO11, DAL81, INA22, MND2, YVH1, DAL7, MGA2, NRE1, GTT1, YJL213W, CBP1,
LAA1, YJL206C, ECM25, PHO90, SWE1, GON7, SWI3, RFA3, CPS1, SET2, ERG20, HAL5, YJL163C, PIR5, CIS3, SMT1, IDS2, SFH5, ROQ1, URA2, SPT10, NIT2, GCD14, LSM1, MTC1,
PHO86, NCA3, ASF1, CCT7, GSH1, BCK1, YJL028W, RNR2, PET130, BBC1, CCT3, MAD3, RPC17, CCT8, CYR1, OST1, PRE3, MPP10, POL31, TDH2, CAL4, PEX39, YJR015W, TES1, REC107,
MDE1, BNA1, GEA1, RAD26, HUL4, MLO127, NUP85, ISY1, BFA1, YJR056C, CBF1, MNN14, NTA1, CCT5, TOR1, RFC2, NPA3, MOG1, CDC11, EAF6, ACF4, YJR084W, EMC2, BIR1, BUD4,
YJR098C, YUH1, AIM25, VPS25, SOD1, NNF1, RSM7, YJR115W, TDA4, ILM1, JHD2, ENT3, EFM3, NMD5, SGM1, MCM22, IML1, HIR3, MGM101, DAN4, AAD10, JEN1, YRA2, DOA1, UBA1,
TOR2, MNN4, PEX1, YKT6, SDS22, PXA2, FAT3, ASH1, LOT5, FAS1, COY1, LST4, SNU114, NNK1, KKQ8, TPK3, MCD4, PIR1, PIR3, APE2, GPM1, MCR1, DBR1, AVT3, RPT1,
TGL1, SHE2, PGM1, YPK1, SSH4, SRP21, VPH2, SBA1, APN1, RAD27, ABF1, YKL107W, SEG2, CWP2, CWP1, YJU3, MBR1, HOT13, VMA5, PSG1, AAN1, MUD2, LHS1, STB6, FBA1,
MPE1, NUP120, CSE4, ELM1, ANR2, DCW1, PRI2, SPC42, NFU1, TTI1, TFA1, TCD2, GPX1, URA6, SKA1, CDC16, SPT23, RAM2, SWD2, HCS1, PUT3, URB1, CCE1, CAP1, MET14,
VPS1, PAP1, ECM9, MEH1, RSC4, FOX2, TOF2, NTR2, RQT4, RPC37, BCH2, SAP190, SET3, SPO14, CAF4, SPC34, UIP5, PLN1, HFL1, LAS1, OAF3, PAM17, CCP1, BET3, MET1,
YKR070W, YKR075C, ECM4, VPS501, NUP133, DAD2, HBS1, PRP16, OMA1, RPL40B, MLP1, BAS1, SIR1, FLO10, VBA5, GEX2, MHT1, MMP1, GTT2, YLL056C, AQY2, ATG10, PRP19, IRC19, YLL032C,
GPI13, HSP104, SSA2, HIF1, SPA2, BPT1, LMO1, SFI1, RTT109, CMS1, SSL1, NSE1, BRE2, PML1, MEU1, POM34, PSR2, IRC25, UBR2, AAT2, ADE16, YLR030W, YLR031W, RAD5, RSC58,
MLH2, RIC1, PDC1, STU2, EMA19, IES3, OSW2, ERG3, BMT6, XYL2, LAM6, RPL10, FMP25, BOS1, EMP46, SRL2, ARP6, SMC4, GAA1, GEP5, SUL2, NYV1, IOC2, KIN2, ICT1,
MIM2, ERG27, LCL2, SEN2, REA1, CCW12, CFT2, CLF1, YPS3, YLR126C, TIS11, PEP3, GID11, PCD1, MAS1, SHH4, SEC10, APS1, DPH5, VTA1, TOS4, MDL1, NMT1, PBA1, YKE2,
HRD3, SEC13, ATG38, TUB4, ECM22, BNA5, FAR10, CQD2, NDL1, YLR257W, NEJ1, SEC22, YCS4, PUT7, ECI1, NNT1, MEC3, YHC1, HRI1, CDA2, IMH1, CDC25, TAD3, EST2, TMA10,
CHS5, NUP2, SGD1, CIS1, DIC1, NIT3, TAL1, STE11, MDM30, ROM2, VID22, PSY3, CTF3, SMC6, IKI3, SWC7, VAC14, ART10, DUS4, RPL31B, CDC73, YLR419W, DCK1, ATG17, SPP382,
TUS1, IMD3, CAR2, SEC39, SIR3, NBP1, RSC9, GTR1, TAF8, DAT1, CTK3, ZDS2, PML39, SEC65, MDM1, CAC2, VPS9, UTP14, WAR1, FPR3, COG8, DAK1, POB3, ITT1, ERV41,
SMA2, ORC1, PIF1, HUG1, CYB2, RSE1, GSF2, VPS71, RAD52, NDC1, USA1, TSA1, YOX1, CVM2, OST6, TAF11, UBX2, RAD33, SPT5, ERG6, YAP1, YML003W, YPT7, MIX17, MVP1,
TAF4, PLB2, ADI1, BUD22, ERG5, SOK2, SPO20, PEX9, STB4, FMS1, CSI1, PEX12, TAP42, FAR8, HOF1, ARP9, RCH1, IMP2, MIH1, CCS1, SUB1, ARA2, MCM1, IOC4, NUP116,
CSM3, FAR3, STB2, BUB2, SEN15, SAM37, RNA14, RIM9, UBX4, AVO2, RCO1, PDS5, VPS20, CTF18, ISF1, SEG1, VBA1, YMR090W, YKU80, SPG4, HFD1, EUC1, MED11, FOL3, SPC24,
SHH3, ADE17, RPL15B, STO1, ERG29, PSO2, RIM11, FDO1, LDO45, SWP1, YIM1, NUP53, YMR155W, TPP1, YMR158C-A, ATG16, CVM1, DNF3, MLH1, HOT1, SIP18, SSO2, ADD37, HSC82, SPG5,
ICY1, CLN1, INP1, PFK2, HFA1, ERG12, YMR209C, CEF1, TRS130, ESC1, MRE11, TAF7, TRI1, RNH1, DFG5, CUS1, ADG3, FAA4, RKR1, GAD1, GTO3, YMR253C, GFD1, SAP30, CUE1,
PPA2, PRP24, RRN9, ATR2, RIT1, ABZ2, DYN3, ADH2, UBP15, GAS1, ELP6, PRE5, DIA1, YMR316C-A, FET4, AAD14, RPD3, EGT2, FIG4, ATP11, DAL82, RFA2, SKP2, ZIM17, MCK1,
YPT11, MON2, PUS4, RFC3, SEC21, CUS2, POP3, TOF1, YIF1, POL2, LTO1, SIP3, FOL1, RTC4, TEX1, RAD50, MPA43, CRS1, VPS75, YTP1, YNL234W, BNI4, CSL4, URE2, JJJ1,
CNM67, SQS1, ALG9, PPN2, RAP1, IES2, VID27, YNL208W, RIO2, RTT106, SPS18, SPS19, GCR2, WHI3, SLZ1, YNL195C, DUG3, SRP1, KAR1, PBR1, MDG1, APC1, BNI5, YNL165W, RIA1,
YGP1, PGA1, NSG2, INN1, RPC31, PGA2, ALF1, EAF7, FPR1, TEP1, SPC98, ESBP6, TOM70, DCP2, NOP15, POL1, OCA1, YNL092W, NST1, RHO2, TOP2, TCB2, MKT1, SAL1, PMS1,
EOS1, APJ1, LAT1, RPL9B, SUN4, YDJ1, GCD10, ARP5, VAC7, COG5, SNI445, ALG11, COG6, YNL040W, BDP1, BCL1, YNL034W, HHT2, HHF2, KTR5, CRZ1, SSN8, FAP1, ARK1, PUB1,
HEF3, SPO1, IDP3, ASI3, SIS1, HRB1, ATO2, VPS27, ARE2, SNF12, MPP6, SEC12, ZNG1, ABZ1, SOL1, ARC35, ZRG17, PET494, YNR048W, MSO1, BRE5, MNT4, PUL4, YNR064C, DSE4,
YNR068C, BSC5, PDR18, BDS1, YOL159C-A, IMA2, GRE2, DCP1, SPT20, PEX11, CTR9, MED7, ALR1, HRP1, RPL18A, RRI2, MSN1, TPT1, SDD3, HMI1, TRM10, YPQ1, MSH2, HAL9, MPD2,
DUF1, ADH1, PHM7, ATG34, ATG19, AVO1, YOL075C, THP1, NBA1, RIB2, INP54, CRT10, APM4, PRS5, GPD2, YOL057W, THI20, PSH1, AIM39, DDR2, SPE2, GAL11, GSH2, PEX15, PRE6,
SMC5, MSE1, OPI10, MIM1, TSR4, DIS3, TAT2, TOS7, TLG2, ESC8, CMK2, IRC10, YOL014W, HRD1, HTZ1, CSI2, RRP6, ALG6, TSR3, SLG1, PET127, HST3, BUB3, STI1, HMS1,
AKR2, SHE4, PEP12, CYC2, HIR2, GLO4, CUE5, RSB1, SGT1, SLD7, YOR062C, YNG1, VAM10, NRT1, UFE1, RTS2, LPX1, TCB1, PTC5, TMA46, CMR2, KTR1, TFC7, YOR111W, CEX1,
AZF1, RPO31, RPT5, RTC5, LEO1, UBP2, EFT1, ARP8, ELG1, RPB2, PDR5, SLP1, YRR1, GET4, SEY1, SWT1, GLN4, LCB4, MED4, ALE1, HEM15, SYC1, SER1, YOR186W, IES4,
TOA1, MCA1, NPT1, SAS5, RUD3, RFC1, WTM1, DFR1, YOR238W, ABP140, SSP2, ENV9, APC5, CLP1, TUM1, RPT4, GCD1, RPN8, DSE3, RBL2, PNT1, YTM1, TPO4, MOD5, RIM20,
CAF20, HEM4, RFM1, FSH3, YOR283W, ISW2, SLY41, SNU66, YOR314W, FAA1, PMT3, PRO2, MYO2, PDR10, MIP1, KRE5, RPA190, TYE7, REV1, PYK2, PUT4, CIN1, MNE1, TFB6, GDS1,
CIR2, PRT1, PRE10, PIP2, MRS6, NDD1, ALD4, FIT3, YOR385W, PHR1, FDH1, YPL278C, YPL277C, PLC1, DIP5, CUB1, APM1, BBP1, VIK1, GYP5, GAL4, HUT1, SRP68, IQG1, HSP82,
YAR1, RVB2, NSL1, SSO1, YPL229W, GRE1, FMP40, FLC1, SAR1, YPL216W, CBP3, THI6, SRP72, IPL1, RKM1, TPK2, ETL1, RPL7B, APL5, DDC1, RSA1, CBC2, CUP9, NIP100, MRPL40,
OYE3, REV3, ATG29, MLH3, YPL162C, BEM4, CDC60, AIM44, PRP46, ATG5, PXA1, KES1, POC4, SPP1, ISU1, ODC1, SPO19, HHO1, KAP120, SPC29, RNY1, TFB2, VPS30, DBP1, BEM3,
YPL113C, SYH1, ELP4, ATG21, EEB1, SEC62, ELP3, SEN54, YPL077C, YTA6, BTS1, VPS28, CWC27, ALD6, MFM1, GRX5, SUR1, LEE1, KTR6, VPS16, SSN3, MET31, EGD1, PMA2, SRL4,
SVL3, SUV3, ERG10, SMA1, ECM23, TAF3, RQC2, CHL1, TFC8, LSP1, SNF8, CIT3, ICL2, REC8, HAA1, CMR3, DSS4, RLF2, SDD4, YME1, APL4, NTO1, GLN1, VMA13, TIF5,
TAH18, NHP6A, YPR053C, TFB4, BRR1, YPR063C, NOT5, MDM36, SRP54, YPR089W, SYT1, PRE2, FHL1, COG4, YTH1, RPN7, DBF20, RRG8, MRI1, CLB5, YLH47, YPR127W, ANT1, SPN1, MSS18,
CTF4, RRP15, YPR148C, SUE1, URN1, NCA2, SGV1, ORC4, TIF3, MMS1, NUT2, JIP5, VPS4, CSA1, BET2, HDA3, SMX3, ATG13, SKI3, YPR196W, SGE1, ARR1, ARR3, COX1, AI1,
AI2, AI3, AI4, AI5_ALPHA, BDH2, GPB2, ACS1, FLC2, GEM1, SPC72, PTA1, ERV46, CDC19, FUN12, MTW1, FUN19, PRP45, SAW1, DRS2, PMT2, CCR4, ATS1, TPD3, NTG1, DEP1,
MDM10, SSA1, EFB1, TFC3, NUP60, ERP1, SWD1, RFA1, SEN34, UIP3, PHO11, PKC1, SEA4, RTG3, ECM21, BNA4, BRN1, MAP2, TEL1, PET112, AAR2, UBP13, KIP1, SHP1, PTH2,
PTC3, SEC17, EDE1, FUI1, PRE7, RIB1, HEK2, RPL19B, RRN10, APN2, POP8, ALK2, HIR1, SLA1, LDB7, PDR3, UTP20, HTA2, HTB2, NTH2, RCR1, UGA2, HHF1, HHT1, IPP1,
MNN2, KAP104, OLA1, ETR1, YPK3, RKM3, CHS2, QDR3, GIP1, ZTA1, FMP23, REB1, REG2, YBR053C, YRO2, MRX18, UBP14, ORC2, BAP2, TAT1, ALG14, YBR071W, HSP26, ECM8, SLM4,
ECM33, SPT7, MIS1, RFC5, SRS2, ARP4, SMC3, YJL068C, DLS1, COA3, NUP82, PEP8, TDH1, CHM7, RTT101, SDH9, GYP6, NUP192, SNX4, KAR2, HCA4, BET4, VPS53, NFT1, YKR104W,
YBR200W-A, YBR219C, LYS20, MIN10, YHL009W-B, YHL009W-A, YIL046W-A, YJL113W, LLP1, HSK3, YMR247W-A, MIP6, YOR011W-A, MCO10, YAL063C-A, MNC1, AAP1, SNR41, SNR70, SNR9, YGR161W-C, YNCE0016C, YNCB0017C, YNCG0003C, YNCN0003W,
YNCE0014W, YNCL0036C, NAG1, COX26, FMP49, YCL048W-A, CMI8, YIL105W-A, MIN9, YPR145C-A

RNA-seq analysis - WT vs TF Deletion (indirect evidence; PMID 38412934). Strain BL03-D-4. Condition: Single colonies were pre-cultured in 5 mL YPD at 30 °C and 200 rpm for 12 h, and subsequently used to inoculate 50 mL YPD in a 250 mL shake flasks. Transcription factor gene deletion. Genes negatively regulated (815):
AIM3, RAD16, TKL2, VMA2, RTC2, ARA1, TBS1, ICS2, SSE2, NPL4, RPL21A, BEM1, FTH1, DUR12, NGR1, MET8, SDS24, PCS60, YBR225W, VVS1, YBR242W, SHM1, SDH8, SAF1, YBR287W,
BSD2, APA1, MGR1, PDI1, GFD2, LSB5, RNQ1, AGP1, NFS1, ILV6, CIT2, RVS161, HSP30, BUD23, PWP2, TVS1, ATG15, IMG2, SOL2, TRX3, ABP1, ADH7, RDS1, AAD3, COS7,
SOR2, GYP7, MFG1, BRE4, SSB1, HBT1, FMP45, UGA4, YDL199C, SEC31, VMA1, GID12, DLD1, PAR32, GLT1, UGX2, SFA1, STE7, ATG9, BPL1, YDL124W, SNA4, IWR1, ATG20, NDE2,
RPP1A, BDF2, IDP1, PBP4, STP4, SIT4, MRP10, PRM7, RTK1, GRX6, SOK1, SNQ2, ENA5, ENA2, ENA1, BAP3, IPT1, TPS2, SED1, GIS1, KIN1, ARO1, CTH1, RPA14, CDC37,
STB3, SEC7, UME6, AHA1, ADR1, HEM1, RTN1, TRS23, VHS1, MET32, YAP6, YDR262W, HRQ1, PIB1, YFT2, PEX3, UBX5, MSN5, ESF1, VPS74, FRQ1, RPP2B, EFT2, CIN10, RVS167,
SIZ1, DFM1, HKR1, CAD1, SNX41, NPL3, PPM1, PPZ2, JIP4, YDR476C, KRE2, YEL077C, DLD3, PRB1, RAD23, GLC3, NUG1, GPA2, PRO3, YAT2, ZRG8, EDC2, ARB1, MXR1, HOM3,
ICL1, ALD5, AIM9, DOT6, UBC6, AVT6, UBP5, YER152C, YER158C, RAD4, PAB1, BCK2, BRR2, TOG1, PUG1, YER188W, DDI3, AGP3, LAM5, RIM15, AGX1, FRS2, MDJ1, WWM1, BLM10,
CMK1, IGD1, YFR018C, ROG3, OSW7, SAP155, COS12, YGL262W, HXK2, RTG2, HFM1, CLG1, ARO8, MDS3, HOS2, RPS26A, GTS1, ATG1, NUP49, PMR1, AMS1, INO80, HUL5, SOH1, MET13,
YGL114W, ARC1, TOS8, MMS2, RPL7A, HSF1, PUS2, RAD6, OLE1, PRM8, RIM8, DST1, RPL24A, TRP5, CKB1, PUF4, PDR1, LEU1, PMC1, COG7, GSC2, RME1, TAM41, FMP48, MCO32,
MUP1, ART5, ROM1, PDC6, CTT1, CLD1, SPT6, MEP1, YGR122W, ASN2, LSB1, VPS62, BTN2, ECL1, CCM1, RTS3, CLC1, PBP1, SNG1, ADE3, RPS0A, CRM1, MGA1, RIE1, ENO1,
GND2, FOL2, HUA1, YTA7, ZUO1, BIO2, MAL13, YHL050C, COS8, ARN2, ECM34, RPL8A, GOS1, RIM101, PRS3, ETP1, SOD2, VPS29, DED81, YHI9, ERC1, YHR033W, PIH1, BCD1, PCL5,
IRE1, KSP1, RTC3, HXT5, PAL2, GRE3, SPS100, CRP1, YAP1801, SOL3, PRP8, ENO2, GND1, KOG1, AIM46, RPS4B, SKN7, BAT1, YIL177C, GUT2, RRD1, ATG32, SSL2, VHS2, KGD1,
SLM1, XBP1, FYV10, VHR1, YIL055C, GPP1, NEO1, SYG1, MET30, CBR1, PKP1, GVP36, CST6, TIM44, VID28, TIR3, YIA6, AIM21, PAN1, INA22, MND2, GTT1, YJL225C, PEX2, YJL206C,
RPL17B, CPS1, TOH1, HAL5, TPK1, HSP150, FBP26, VPS35, ROQ1, IRC9, YAK1, YUR1, RPS21B, URA2, RPE1, NCA3, GSM1, MEF2, GSH1, LSB6, BBC1, SUI2, ILV3, ESS1, RAD26,
SSC1, TAH11, ANB1, YJR056C, PTK2, MNN14, ARP3, TOR1, NPA3, MIR1, JSN1, IME1, SFC1, ECM27, LIH1, CPA2, STE24, ATP2, VPS70, RSF2, RPS4A, BAT2, SOR1, COS5, URA1,
EAP1, PTK1, SPE1, RPL17A, COY1, STE3, TPO5, SNU114, KKQ8, RCN1, GPM1, AVT3, PMU1, YPK1, HAP4, YKL107W, BLI1, MMO1, PHD1, RGT1, IXR1, MAE1, URB1, UFD4, MET14,
YPT52, YKR015C, YKR018C, IRS4, VPS51, GAP1, YKR041W, UTH1, YKR045C, PLN1, NAP1, TIF1, PXL1, PCK1, MMP1, JLP1, YLL056C, YCT1, RPL8B, FPS1, ISA1, SSA2, KNS1, COX19, DPS1,
PSR1, PSR2, SED5, ADE16, PDC1, RPS0B, OSW2, PER33, GIS3, ICT1, MSL5, TML25, SRN2, YPS1, YPS3, TIS11, NHA1, PUT1, STM1, YLR152C, ACS2, ASP3-4, YLR162W, RPS31, DPH5,
YLR179C, SAM1, HCR1, UPS1, NCW2, NOP56, CRR1, MSC3, THI7, IRC20, RCK2, YEF3, YLR257W, HSP60, LCB5, BOP2, RSO55, YLR287C, GSP1, YHC1, ACO1, CDA2, PEX30, VRP1, RPP0,
KAP95, TAL1, STE11, FBP1, SEC61, ATP10, DUS3, VIP1, PUN1, YLR415C, VPS36, URA4, IMD3, RPS1A, YLR460C, ERO1, NGL3, TDA9, FPR3, RPL6A, SUR7, CAT2, SPT5, MVP1, TAF4,
PLB1, ADI1, SOK2, FMS1, RCH1, SUB1, YET2, NUP116, STB2, AAC1, NAM7, ISF1, ADH3, YMR084W, YMR085W, SNZ1, YMR099C, MUB1, LAF1, ILV2, YMR114C, SHH3, ADE17, ECM16, RRB1,
GAT2, SIP5, HLJ1, CEP3, HSC82, FSH2, RRP5, FUS2, DFG5, GTO3, GFD1, RSN1, DSK2, LIP1, UBP15, TGL3, DIA1, YMR316C-A, FET4, YMR321C, SNO4, COS1, DDI2, SNO2, KRE1,
VNX1, SKP2, BXI1, CLA4, MON2, MRX6, CAF40, HCH1, MET2, GOR1, BNI1, VPS75, CWC25, MER1, SSB2, SLZ1, YNL195C, YNL194C, YNL193W, CHS1, YNL190W, FMP41, CBK1, YGP1, IGO1,
AAH1, THO2, SRV2, EAF7, YNL134C, FAR11, DCP2, MLS1, LEU4, APP1, YPT53, YNL092W, NST1, APJ1, MLF3, YDJ1, NOP2, BOP3, YNL033W, CRZ1, ARK1, YNL019C, SIS1, PET8, CIT1,
ATO2, VPS27, CSE2, SMM1, ARE2, MPP6, SSK2, SOL1, FPK1, YNR048W, LYS9, NOG2, MNT4, YNR066C, COS10, NOP8, RIB4, MDH2, TRM13, MDY2, SHR5, ZEO1, ADH1, PHM7, HST1,
MAM3, GPD2, ARG1, GAL11, RPS15, YOL036W, CMK2, YOL014W, PLB3, SIN3, SGT2, AHC1, HMS1, AKR2, SHE4, PEP12, CUE5, TMC1, ASE1, RPL3, CYT1, MSA1, NUP1, CRC1, INP53,
RTC5, RIO1, VPS17, BAG7, SIA1, SFL1, ARP8, PUP1, YRR1, YRM1, DCS2, GAC1, SER1, ULS1, TOA1, MCA1, PTP2, NPT1, SAS5, STE13, RCN2, DSC3, WTM1, MKK1, DGA1,
TRE2, CDC31, HRK1, RIM20, YOR289W, SNF2, MBF1, PRO2, SCD5, TEA1, PUT4, GDS1, GDH1, AMF1, FRE3, FRE5, YOR385W, SAM3, FUM1, APM1, ATG41, FMP40, LEA1, NAB3, TRE1,
MEX67, ATG5, RPL5, DBP1, BEM3, SSE1, MGR2, RLM1, LEE1, DIG1, CAM1, MET12, ULP1, HST2, CIT3, PDH1, CMR3, APL4, CSR2, GLN1, PUF2, TKL1, OPY2, RGC1, RRG8,
YPR127W, ANT1, MEP3, ASN1, MAY24, PIN3, CUR1, RHO1, SEC23, QCR2, AQY1, HPA2, SGE1, GDH3, BDH2, ACS1, ERV46, CLN3, CDC19, ATS1, SYN8, DEP1, SSA1, CDC15, UIP3,
PRM9, YAT1, PKC1, ECM21, MAP2, CDC27, SSA3, UBP13, SEF1, SHP1, PIN4, PEP1, ACH1, FMT1, SLA1, RCR1, GAL1, OLA1, CSG2, ATP3, ZTA1, RPS11B, REG2, YRO2, MRX18,
AKL1, BAP2, RPG1, UBC4, KHA1, SIP4, TAX4, PRY1, TDH1, YJL043W, MHP1, NSP1, RDN18-2, RDN25-2, LYS20, IMP21, SNR190, RDN58-2, YIL046W-A, DPI8, RDN37-2, LYS21, TAR1, YLR154C-G, RRT15,
DPA10, YLR410W-A, GIP2, SPO24, YAR035C-A, MNC1, YGR161W-A, YGR161W-B, YGR161W-C, MIN7, YPR145C-A, RDN58-1, RDN18-1, RDN25-1, YLR379W-A
